Organism: Homo sapiens
Location: Lipid-anchor; Melanosome; Membrane
General function: Involved in heat shock protein binding
Specific function: May have an important role in presynaptic function. May be involved in calcium-dependent neurotransmitter release at nerve endings
Domains: DnaJ (PF00226)

Associated metabolites:
Calcium

Gene Ontology:
Function: binding; heat shock protein binding; unfolded protein binding; protein binding
Process: protein metabolic process; macromolecule metabolic process; cellular protein metabolic process; protein folding; metabolic process

References:
PMID 14702039, PMID 15489334, PMID 19608861, PMID 18669648, PMID 19369195, PMID 17924679, PMID 18088087, PMID 11780052, PMID 17081065, PMID 16083285, PMID 14997482, PMID 11214971, PMID 8764987

Protein: DnaJ homolog subfamily C member 5 (gene DNAJC5, UniProt Q9H3Z4, HMDBP07651, locus 20q13.33); also called CSP, Cysteine string protein